Ligand: Hspg2
Organism: Mus musculus
Protein name: Basement membrane-specific heparan sulfate proteoglycan core protein

Receptors in cell-cell communication lists:
Itgb1 (Integrin beta-1): listed by Cain 2020, CellTalkDB, ConnectomeDB2025, LIANA mouse consensus, NicheNet v1, Skelly 2018; inferred from the human pair; predicted; PMID 9431988, 24509440
Ptprs (Receptor-type tyrosine-protein phosphatase S): listed by Baccin 2020, Cain 2020, CellTalkDB, LIANA mouse consensus, NicheNet v1, Skelly 2018; ecm ligand; curators' verdict: correct; PMID 22956273, 11865065
Col13a1 (Collagen alpha-1(XIII) chain): listed by Baccin 2020, Cain 2020, CellTalkDB, ConnectomeDB2025, Skelly 2018; inferred from the human pair; ecm ligand; curators' verdict: correct; PMID 11956183
Itga2 (Integrin alpha-2): listed by Cain 2020, ConnectomeDB2025, LIANA mouse consensus, NicheNet v1, Skelly 2018; inferred from the human pair; predicted; PMID 15240572, 24509440
Dag1 (Dystroglycan 1): listed by CellChatDB v2, ConnectomeDB2025, LIANA mouse consensus, NicheNet v1; HSPG signalling; ecm-receptor; KEGG: mmu04512; inferred from the human pair; PMID 25646087
Sdc1 (Syndecan-1): listed by Baccin 2020, Cain 2020, LIANA mouse consensus, Skelly 2018; ecm ligand; curators' verdict: correct; PMID 939660
Chrm3 (Muscarinic acetylcholine receptor M3): listed by Cain 2020, Skelly 2018
Fgfr1 (Fibroblast growth factor receptor 1): listed by LIANA mouse consensus, NicheNet v1; predicted
Lrp1 (Prolow-density lipoprotein receptor-related protein 1): listed by LIANA mouse consensus, NicheNet v1; predicted
Lrp2 (Low-density lipoprotein receptor-related protein 2): listed by LIANA mouse consensus, NicheNet v1; predicted
Cspg4 (Chondroitin sulfate proteoglycan 4): listed by ConnectomeDB2025; inferred from the human pair; PMID 29462330
Fgfr3 (Fibroblast growth factor receptor 3): listed by NicheNet v1; predicted
Flt1 (Vascular endothelial growth factor receptor 1): listed by NicheNet v1; predicted
Itga2+Itgb1: listed by Baccin 2020; secreted ligand; curators' verdict: correct
Kdr (Vascular endothelial growth factor receptor 2): listed by NicheNet v1; predicted
Lrp8 (Low-density lipoprotein receptor-related protein 8): listed by NicheNet v1; predicted